EC 2.1.3.7: 3-hydroxymethylcephem carbamoyltransferase (BRENDA)
Reaction: Carbamoyl phosphate + a 3-hydroxymethylceph-3-em-4-carboxylate = phosphate + a 3-carbamoyloxymethylcephem
Class: Transferases > Transferring one-carbon groups > Carboxy- and carbamoyltransferases
Synonyms: carbamoyltransferase, 3-hyroxymethylcephem
KEGG pathways: Biosynthesis of secondary metabolites; Penicillin and cephalosporin biosynthesis
MetaCyc pathways: cephamycin C biosynthesis

Protein:
- Streptomyces clavuligerus, Amycolatopsis lactamdurans, no activity in Streptomyces griseus, no activity in Streptomyces lipmanii, Streptomyces cattleya [Brewer 1980, Chary 1997, Coque 1995]

Natural substrates and products:
- carbamoyl phosphate + a 3-hydroxymethyl ceph-3-em-4-carboxylate -> phosphate + a 3-carbamoyloxymethylcephem (catalyzes the synthesis of a wide range of carbamoyloxymethylcephems, e.g. cefuroxime); Streptomyces clavuligerus [Brewer 1980]
- carbamoyl phosphate + a 3-hydroxymethyl ceph-3-em-4-carboxylate -> phosphate + a 3-carbamoyloxymethylcephem (enzyme is involved in biosynthesis of cephamycin); Amycolatopsis lactamdurans [Coque 1995]
- carbamoyl phosphate + a 3-hydroxymethyl ceph-3-em-4-carboxylate -> phosphate + a 3-carbamoyloxymethylcephem (the cmcH gene - encoding 3-hydroxymethylcephem carbamoyltransferase - upstream region does not contain a functional promoter, suggesting that cmcH is transcribed as a part of a polycistronic mRNA); Amycolatopsis lactamdurans [Chary 1997]

Substrates and products:
- carbamoyl phosphate + 7-aminodeacetylcephalosporanic acid -> 7-beta-acylamino-3-carbamoyloxymethylcephem + phosphate; Streptomyces clavuligerus [Brewer 1980]
- carbamoyl phosphate + 7beta-acylamino-3-hydroxymethylcephem -> 7beta-acylamino-3-carbamoyloxymethylcephem + phosphate; Streptomyces clavuligerus [Brewer 1980]
- carbamoyl phosphate + [3-hydroxymethyl]deacetylcephalosporin C -> 7beta-(5-D-aminoadipamido)-3-carbamoyloxymethylceph-3-em-4-carboxylic acid + phosphate (ATP may be a substrate or an effector); Streptomyces clavuligerus [Brewer 1980]
- carbamoyl phosphate + decarbamoylcefuroxime -> carbamoylcefuroxime + phosphate; Streptomyces clavuligerus [Brewer 1980]

Cofactors:
- ATP (activation, up to 1 mM, may be substrate or effector, maximal activity in the presence of Mg2+ and Mn2+); Streptomyces clavuligerus [Brewer 1980]
- dATP (activation, can replace ATP to some extent); Streptomyces clavuligerus [Brewer 1980]

Metals and ions:
- Mg2+ (activation, maximal activity in the presence of Mn2+ and ATP); Streptomyces clavuligerus [Brewer 1980]
- Mn2+ (activation, maximal activity in the presence of Mg2+ and ATP); Streptomyces clavuligerus [Brewer 1980]

Inhibitors (-):
- (NH4)2SO4; Streptomyces clavuligerus [Brewer 1980]
- adenosine-alpha,beta-methylene triphosphate; Streptomyces clavuligerus [Brewer 1980]
- adenosine-beta,gamma-methylene triphosphate; Streptomyces clavuligerus [Brewer 1980]
- ATP (above 1 mM); Streptomyces clavuligerus [Brewer 1980]
- Ba2+ (weak); Streptomyces clavuligerus [Brewer 1980]
- Cu2+; Streptomyces clavuligerus [Brewer 1980]
- diphosphate; Streptomyces clavuligerus [Brewer 1980]
- Fe2+ (weak); Streptomyces clavuligerus [Brewer 1980]
- NaCl; Streptomyces clavuligerus [Brewer 1980]
- Pb2+ (weak); Streptomyces clavuligerus [Brewer 1980]
- Sn2+; Streptomyces clavuligerus [Brewer 1980]
- Zn2+; Streptomyces clavuligerus [Brewer 1980]

Localisation:
- cytoplasm; Streptomyces clavuligerus [Brewer 1980]

Subunits:
- x * 57149, calculation from nucleotide sequence; Amycolatopsis lactamdurans [Coque 1995]

Molecular weight:
- 57149 Da (x * 57149, calculation from nucleotide sequence); Amycolatopsis lactamdurans [Coque 1995]

pH optimum:
- 6.8; Streptomyces clavuligerus [Brewer 1980]

pH range:
- 5.9-7.4 (about 75% of maximal activity at pH 5.9 and 7.4); Streptomyces clavuligerus [Brewer 1980]

Stability:
- phosphate anions stabilize during purification; Streptomyces clavuligerus [Brewer 1980]

Storage:
- -10°C, 50 mM phosphate buffer, pH 7.0, stable for several weeks; Streptomyces clavuligerus [Brewer 1980]
- 4°C, in the presence of ATP and carbamoyl phosphate, stable for at least 3 days; Streptomyces clavuligerus [Brewer 1980]

Cloning:
- cmcH subcloned in pIJ702 and expressed in Streptomyces lividans; Amycolatopsis lactamdurans [Coque 1995]

References:
[Brewer 1980] Brewer, S.J.; Taylor, P.M.; Turner, M.K. An adenosine triphosphate-dependent carbamoylphosphate--3-hydroxymethylcephem O-carbamoyltransferase from Streptomyces clavuligerus (1980), Biochem. J., 185, 555-564.
[Chary 1997] Chary, V.K.; de la Fuente, J.L.; Liras, P.; Martin, J.F. Amy as a reporter gene for promoter activity in Nocardia lactamdurans: comparison of promoters of the cephamycin cluster (1997), Appl. Environ. Microbiol., 63, 2977-2982.
[Coque 1995] Coque, J.J.R.; Perez-Llarena, F.J.; Enguita, F.J.; Fuente, J.L.; Martin, J.F.; Liras, P. Characterization of the cmcH genes of Nocardia lactamdurans and Streptomyces clavuligerus encoding a functional 3'-hydroxymethylcephem O-carbamoyltransferase for cephamycin biosynthesis (1995), Gene, 162, 21-27.